Glycine biosynthesis in Francisella tularensis subsp. tularensis (strain WY96-3418)

Class: Amino-acid biosynthesis

Sub-pathway: glycine from L-serine
Step 1 of 1: Serine hydroxymethyltransferase, gene glyA (FTW_0703), UniProt A4IXD7, EC 2.1.2.1
  (6R)-5,10-methylene-5,6,7,8-tetrahydrofolate + glycine + H2O = (6S)-5,6,7,8-tetrahydrofolate + L-serine [RHEA:15481]
  Cofactors: pyridoxal 5'-phosphate
  Location: Cytoplasm
  Function: Catalyzes the reversible interconversion of serine and glycine with tetrahydrofolate (THF) serving as the one-carbon carrier. This reaction serves as the major source of one-carbon groups required for the biosynthesis of purines, thymidylate, methionine, and other important biomolecules. Also exhibits THF-independent aldolase activity toward beta-hydroxyamino acids, producing glycine and aldehydes, via a retro-aldol mechanism.
  Evidence for the pathway: by sequence model
